Pathway figure: Roles of microglia/macrophages in tumor progression of brain cancer and metastatic disease
Paper: The roles of microglia/macrophages in tumor progression of brain cancer and metastatic disease. Shih-Ying Wu, et al. Front Biosci (Landmark Ed). ;22:1805-1829. PMC5658785, F4
Possible Homo sapiens genes, matched automatically to the figure's text: IL1B, S100B, MMP2

Caption: Various secreted soluble factors from tumor cell stimulate microglia and astrocyte activation. The tumor-derived soluble factors bind toll-like receptors (TLRs) on microglia that induces p-38 MAPK activation, resulting in up-regulation of matrix-metalloproteases (MMPs) and membrane type 1-matrix metalloproteinase (MT1-MMP). Microglia-released MMPs then cause extracellular matrix (ECM) digestion that promotes tumor invasion and macrophages/T cells infiltration. In addition, secreted transforming growth factor (TGF-β) from microglial cells triggers the release of pro-MMP2 from tumor cells which is cleaved into active form MMP2 by microglia-released MT1-MMP. Microglia-secreted vascular endothelial growth factor (VEGF) enhances angiogenesis. S100 calcium-binding protein B (S100B) induces receptor for advanced glycation end products (RAGE) activation on microglial cells that induces production of anti-inflammatory cytokines, leading to immune suppression. The metastatic tumor cell induces production of cytokines and chemokines in activated microglia via activation of Wnt signal. Upregulating Wnt signaling in microglia promotes tumor colonization and metastasis. Tumor cells induce astrocyte activation by production of interleukin-1β (IL-1β). Activated astrocytes release TGF-β, Jagged and other factors, which promotes tumor growth and mediates cancer stem cells self-renewal. Neuron-released neurotransmitter gamma-aminobutyric acid (GABA) promotes tumor progression. The interaction of tumor and resident cells induces multiple pathway activation that creates favorable microenvironment for tumor growth. BBB: blood–brain barrier, EGFR: epidermal growth factor receptor, HER: human epidermal growth factor receptor, IL: interleukin, JAG: jagged, MMP: matrix metalloproteinase, TGF: transforming growth factor, VEGF: vascular endothelial growth factor.
